Sodium Fluoride
Oryctolagus cuniculus, Comparative Toxicogenomics Database, MeSH D012969

Sodium Fluoride results in increased expression of mRNA:
- CCL2, CXCL8, IL6, SELP, VCAM1 (PMID 22422340)

Sodium Fluoride results in increased expression of protein:
- CCL2, CXCL8, VCAM1 (PMID 22422340)

Interactions in context:
- [Sodium Fluoride co-treated with Arsenic Trioxide] results in increased expression of CCL2 protein (PMID 22422340)
- Sodium Fluoride inhibits the reaction [Arsenic Trioxide results in increased expression of CCL2 mRNA] (PMID 22422340)
- [Sodium Fluoride co-treated with Arsenic Trioxide] results in increased expression of CXCL8 protein (PMID 22422340)
- Sodium Fluoride inhibits the reaction [Arsenic Trioxide results in increased expression of CXCL8 mRNA] (PMID 22422340)
- Sodium Fluoride inhibits the reaction [Arsenic Trioxide results in increased expression of IL6 mRNA] (PMID 22422340)
- Sodium Fluoride inhibits the reaction [Arsenic Trioxide results in increased expression of SELP mRNA] (PMID 22422340)
- Arsenic Trioxide inhibits the reaction [Sodium Fluoride results in increased expression of VCAM1 protein] (PMID 22422340)
- Sodium Fluoride inhibits the reaction [Arsenic Trioxide results in increased expression of VCAM1 mRNA] (PMID 22422340)
- Sodium Fluoride inhibits the reaction [Arsenic Trioxide results in increased expression of VCAM1 protein] (PMID 22422340)
